RNA-seq analysis indicates Chemical carcinogenesis inhibition in M3−/− crypts
PMC8321669

Candidate Homo sapiens genes, from OCR of the figure and alias matching: MAL, AIR, CYRIA, SKI, ME1, BED, AN
